Pathway figure: Bioconversion of inorganic selenium to less toxic selenium forms by microbes: A review
Paper: Bioconversion of inorganic selenium to less toxic selenium forms by microbes: A review. Xinling Nie, et al. Front Bioeng Biotechnol. 2023;11:1167123. PMC10042385, F1

Caption: The “green synthesis” pathway of BioSeNPs and applications. Na2SeO3 was added to the fermentation medium of microbes (bacteria, yeast and fungi) to produce nano-selenium cells. The nano-selenium particles were collected by centrifugation, wall breaking, extraction and freeze-drying. Through TEM, FTIR, EDX, XRD and UV-visible spectroscopy, the morphology and content of nano-selenium can be observed and characterized. The applications of nano-selenium are broad, mainly including anticancer agents, antimicrobial agents, bioremediation sensors and so on.
